# MRPL20
Organism: Homo sapiens
Identifier: Q9BYC9
Protein name: Large ribosomal subunit protein bL20m

Regulation collected from pathway and interaction resources:
1. ESR1 (Estrogen receptor) regulates transcription of MRPL20 [HTRIdb; PMID 18414489]
2. SMARCA4 (SWI/SNF-related matrix-associated actin-dependent regulator of chromatin subfamily A member 4) regulates transcription of MRPL20 [PAZAR; PMID 19505939]
3. Binding partners, no direction known: ACP1 [HPRD, SPIKE; PMID 16169070]; CALM2 [HPRD, SPIKE; PMID 16169070]; CAPZB [HPRD, SPIKE; PMID 16169070]; EPS8 [HPRD, SPIKE; PMID 16169070]; ITSN1 [HPRD, SPIKE; PMID 16169070]; TP53BP2 [HPRD, SPIKE; PMID 16169070, 16713569]; USP13 [HPRD, SPIKE; PMID 16169070]

Intercellular roles and location: intracellular